Pathway figure: Illustration of antibiotic-mediated quorum-sensing inhibition in bacterial pathogens
Paper: Quorum Sensing and Quorum Quenching in Periodontal Disease: Mechanisms and Therapeutic Potential. Nada Tawfig Hashim, et al. Curr Issues Mol Biol. 2026 Jun;48(6). PMC13297943, F7

Caption: Illustration of antibiotic-mediated quorum-sensing inhibition in bacterial pathogens. Sub-inhibitory concentrations of novobiocin disrupt AI-2 signalling and bioluminescence in Vibrio harveyi. In Enterococcus faecalis, doxycycline inhibits the production of virulence-associated enzymes such as gelatinase and serine protease regulated by the fsr quorum-sensing system. Tetracycline and related analogues interfere with S-ribosyl homocysteine metabolism, affecting the synthesis of the AI-2 signalling molecule. These mechanisms highlight the potential of certain antibiotics to attenuate bacterial virulence by targeting quorum-sensing pathways rather than bacterial viability Figure created by the authors using the FigureLab AI web-based platform (https://chat.figurelabs.ai)
